O-antigen biosynthesis alpha-1,2-mannosyltransferase
KEGG ortholog K25197
Symbol: rfbW, wbaW
EC: 2.4.1.380
